MNXR146014: Phosphatidylinositol-3,4,5-trisphosphate 5-phosphatase

Reaction: 1-phosphatidyl-1D-myo-inositol 3,4,5-trisphosphate(7-) + H2O = 1-phosphatidyl-1D-myo-inositol 3,4-bisphosphate(5-) + phosphate
Not balanced or not checked.
EC numbers: 3.1.3.36 (phosphoinositide 5-phosphatase); 3.1.3.86 (phosphatidylinositol-3,4,5-trisphosphate 5-phosphatase)

The same reaction in each source database:
- BiGG PI345P5P_cho (Phosphatidylinositol-3,4,5-trisphosphate 5-phosphatase): Phosphate + 1-phosphatidyl-1D-myo-inositol 3,4-bisphosphate(5-) = H2O H2O + 1-phosphatidyl-1D-myo-inositol 3,4,5-trisphosphate(7-)
- BiGG PI345P5Pn_cho (Phosphatidylinositol-3,4,5-trisphosphate 5-phosphatase, nuclear): Phosphate + 1-phosphatidyl-1D-myo-inositol 3,4-bisphosphate(5-) = H2O H2O + 1-phosphatidyl-1D-myo-inositol 3,4,5-trisphosphate(7-)
